2,2'-bis-(3-methylbut-2-enyl)-3,4,3',4'-tetradehydro-1,2,1',2'-tetrahydro-psi,psi-carotene-1,1-diol (cpd35735) in ModelSEED biochemistry

formula C50H72O2, charge 0, mass 705.118; SMILES CC(C)=CC[C@@H](/C=C/C(C)=C/C=C/C(C)=C/C=C/C(C)=C/C=C/C=C(C)/C=C/C=C(C)/C=C/C=C(C)/C=C/[C@H](CC=C(C)C)C(C)(C)O)C(C)(C)O; InChIKey YSNDIOZFQNZVGY-SOGLEDDYSA-N

Synonyms: (3S,4E,6E,8E,10E,12E,14E,16E,18E,20E,22E,24E,26E,28E,30S)-2,6,10,14,19,23,27,31-octamethyl-3,30-bis(3-methylbut-2-en-1-yl)dotriaconta-4,6,8,10,12,14,16,18,20,22,24,26,28-tridecaene-2,31-diol; C.p.496; bisanhydrobacterioruberin

MetaCyc CPD-18008; ChEBI 87121

Formed in:
- Acceptor + dihydrobisanhydrobacterioruberin <=> Donor-H2 + 2,2'-bis-(3-methylbut-2-enyl)-3,4,3',4'-tetradehydro-1,2,1',2'-tetrahydro-psi,psi-carotene-1,1-diol (rxn42293, EC 1.3.99.37)
- monoanhydrobacterioruberin <=> H2O + 2,2'-bis-(3-methylbut-2-enyl)-3,4,3',4'-tetradehydro-1,2,1',2'-tetrahydro-psi,psi-carotene-1,1-diol (rxn45953)
- (2S,2'S)-2,2'-bis(3-hydroxy-3-methylbutyl)-3,4,3',4'-tetradehydro-1,2,1',2'-tetrahydro-y,y-carotene-1,1'-diol <=> 2 H2O + 2,2'-bis-(3-methylbut-2-enyl)-3,4,3',4'-tetradehydro-1,2,1',2'-tetrahydro-psi,psi-carotene-1,1-diol (rxn47509, EC 4.2.1.161)
- Sulfur-Acceptors + dihydrobisanhydrobacterioruberin <=> 2 H+ + Donor-H2 + 2,2'-bis-(3-methylbut-2-enyl)-3,4,3',4'-tetradehydro-1,2,1',2'-tetrahydro-psi,psi-carotene-1,1-diol (rxn52380)
Consumed in:
- 2,2'-bis-(3-methylbut-2-enyl)-3,4,3',4'-tetradehydro-1,2,1',2'-tetrahydro-psi,psi-carotene-1,1-diol => 2-(4-hydroxy-3-methylbut-2-enyl)-2'-(3-methylbut-2-enyl)-3',4'-didehydro-1',2'-dihydro-beta,psi-caroten-1'-ol (rxn47016)